Organism: Homo sapiens
Source: DisGeNet, disease

Members (10):
1. ADORA1, BAD, C3, CASP9, CYCS, HTRA2, ILK, NDRG2, SOD1, SOD2

Category: Transient Cerebral Ischemia